Curated chemical-gene interactions, Comparative Toxicogenomics Database
Organism: Rattus norvegicus

The compound results in increased activity of protein:
- Cyp7a1 (PMID 1175606)

Interactions in context:
- the compound inhibits the reaction [SLC39A10 protein results in increased uptake of Zinc] (PMID 16804107)

Compound: Mercaptoethanol (MeSH D008623)
